Equation: D-serine = pyruvate + NH4(+)
Left side:
- D-serine [D-serine zwitterion]: CHEBI:35247; formula C3H7NO3, charge 0; SMILES [NH3+][C@H](CO)C(=O)[O-]
Right side:
- pyruvate: CHEBI:15361; formula C3H3O3, charge -1; SMILES CC(=O)C(=O)[O-]
- NH4(+) [ammonium]: CHEBI:28938; formula H4N, charge 1; SMILES [NH4+]
Reaction SMILES (left to right): [NH3+][C@H](CO)C(=O)[O-]>>CC(=O)C(=O)[O-].[H][N+]([H])([H])[H]
Status: approved, chemically balanced.

Enzymes curated in Swiss-Prot (121 proteins, 117 organisms):
- Arabidopsis thaliana (Mouse-ear cress): SR (Q2PGG3; physiological direction left-to-right; experimental; PMID:16483618)
- Dictyostelium discoideum (Social amoeba): srr (Q54HH2; experimental; PMID:22311068, PMID:32474107); dsd (Q54XE5; physiological direction left-to-right; experimental; PMID:29740415)
- Gallus gallus (Chicken): DSD (A0A8V1ABE9; physiological direction left-to-right; experimental; PMID:17977854, PMID:21676877, PMID:24529545)
- Mus musculus (Mouse): Srr (Q9QZX7; experimental; PMID:15536068)
- Oryza sativa subsp. japonica (Rice): SERR (Q7XSN8; physiological direction left-to-right; experimental; PMID:19249065, PMID:20564571)
- Saccharomyces cerevisiae (strain ATCC 204508 / S288c) (Baker's yeast): DSD1 (P53095; physiological direction left-to-right; experimental; PMID:17869212, PMID:17937657)
- Schizosaccharomyces pombe (strain 972 / ATCC 24843) (Fission yeast): sry1 (O59791; experimental; PMID:19640845); SPAC1039.06 (Q9US35; physiological direction left-to-right; by similarity)
- Acidovorax ebreus (strain TPSY) (Diaphorobacter sp. (strain TPSY)): dsdA (B9MIR7; by sequence model)
- Acidovorax sp. (strain JS42): dsdA (A1W838; by sequence model)
- Acinetobacter baumannii (strain AB0057): dsdA (B7I8P7; by sequence model)
- Acinetobacter baumannii (strain ACICU): dsdA (B2HVC6; by sequence model)
- Acinetobacter baumannii (strain ATCC 17978 / DSM 105126 / CIP 53.77 / LMG 1025 / NCDC KC755 / 5377): dsdA (A3M3B1; by sequence model)
- Acinetobacter baylyi (strain ATCC 33305 / BD413 / ADP1): dsdA (Q6FDC1; by sequence model)
- Aeromonas hydrophila subsp. hydrophila (strain ATCC 7966 / DSM 30187 / BCRC 13018 / CCUG 14551 / JCM 1027 / KCTC 2358 / NCIMB 9240 / NCTC 8049): dsdA (A0KI76; by sequence model)
- Aeromonas salmonicida (strain A449): dsdA (A4SPX2; by sequence model)
- Bacillus anthracis: dsdA (Q81S85; by sequence model)
- Bacillus anthracis (strain CDC 684 / NRRL 3495): dsdA (C3L7G5; by sequence model)
- Bacillus cereus (strain 03BB102): dsdA (C1EPF1; by sequence model)
- Bacillus cereus (strain AH187): dsdA (B7HMG6; by sequence model)
- Bacillus cereus (strain ATCC 10987 / NRS 248): dsdA (Q73AC5; by sequence model)
- Bacillus cereus (strain ATCC 14579 / DSM 31 / CCUG 7414 / JCM 2152 / NBRC 15305 / NCIMB 9373 / NCTC 2599 / NRRL B-3711): dsdA (Q81F73; by sequence model)
- Bacillus cereus (strain B4264): dsdA (B7HID8; by sequence model)
- Bacillus cereus (strain G9842): dsdA (B7IR88; by sequence model)
- Bacillus cereus (strain ZK / E33L): dsdA (Q63D23; by sequence model)
- Bacillus mycoides (strain KBAB4) (Bacillus weihenstephanensis): dsdA (A9VPH9; by sequence model)
- Bacillus subtilis (strain 168): dsdA (P54555)
- Bacillus thuringiensis (strain Al Hakam): dsdA (A0RCF8; by sequence model)
- Bacillus thuringiensis subsp. konkukian (strain 97-27): dsdA (Q6HKG3; by sequence model)
- Bos taurus (Bovine): SRR (A0JNI4; by similarity)
- Burkholderia lata (strain ATCC 17760 / DSM 23089 / LMG 22485 / NCIMB 9086 / R18194 / 383): dsdA (Q396Y3; by sequence model)
- Burkholderia pseudomallei (strain 1106a): dsdA (A3P975; by sequence model)
- Burkholderia pseudomallei (strain 1710b): dsdA (Q3JJ76; by sequence model)
- Burkholderia pseudomallei (strain 668): dsdA (A3NNQ0; by sequence model)
- Burkholderia pseudomallei (strain K96243): dsdA (Q63IF8; by sequence model)
- Burkholderia thailandensis (strain ATCC 700388 / DSM 13276 / CCUG 48851 / CIP 106301 / E264): dsdA (Q2T8Q2; by sequence model)
- Carboxydothermus hydrogenoformans (strain ATCC BAA-161 / DSM 6008 / Z-2901): dsdA (Q3AFZ5; by sequence model)
- Chromobacterium violaceum (strain ATCC 12472 / DSM 30191 / JCM 1249 / CCUG 213 / NBRC 12614 / NCIMB 9131 / NCTC 9757 / MK): dsdA (Q7NUP9; by sequence model)
- Citrobacter koseri (strain ATCC BAA-895 / CDC 4225-83 / SGSC4696): dsdA (A8ACI7; by sequence model)
- Colwellia psychrerythraea (strain 34H / ATCC BAA-681) (Vibrio psychroerythus): dsdA (Q47V69; by sequence model)
- Cupriavidus pinatubonensis (strain JMP 134 / LMG 1197) (Cupriavidus necator (strain JMP 134)): dsdA (Q46X58; by sequence model)
- Desulfitobacterium hafniense (strain Y51): dsdA (Q24WR0; by sequence model)
- Ectopseudomonas mendocina (strain ymp) (Pseudomonas mendocina): dsdA (A4XXF3; by sequence model)
- Escherichia coli (strain 55989 / EAEC): dsdA (B7LBR9; by sequence model)
- Escherichia coli (strain ATCC 8739 / DSM 1576 / NBRC 3972 / NCIMB 8545 / WDCM 00012 / Crooks): dsdA (B1IX96; by sequence model)
- Escherichia coli (strain K12 / DH10B): dsdA (B1X9N9; by sequence model)
- Escherichia coli (strain K12 / MC4100 / BW2952): dsdA (C4ZVQ3; by sequence model)
- Escherichia coli (strain K12): dsdA (P00926)
- Escherichia coli (strain SE11): dsdA (B6I6R7; by sequence model)
- Escherichia coli (strain UTI89 / UPEC): dsdA2 (Q1R2Q6; by sequence model); dsdA1 (Q1R901; by sequence model)
- Escherichia coli O139:H28 (strain E24377A / ETEC): dsdA (A7ZPH2; by sequence model)
- Escherichia coli O157:H7: dsdA (Q8XCK5; by sequence model)
- Escherichia coli O157:H7 (strain EC4115 / EHEC): dsdA (B5YYW7; by sequence model)
- Escherichia coli O17:K52:H18 (strain UMN026 / ExPEC): dsdA (B7N5W6; by sequence model)
- Escherichia coli O1:K1 / APEC: dsdA (A1ADP3; by sequence model)
- Escherichia coli O45:K1 (strain S88 / ExPEC): dsdA (B7MH26; by sequence model)
- Escherichia coli O6:H1 (strain CFT073 / ATCC 700928 / UPEC): dsdA (Q8FFF4; by sequence model)
- Escherichia coli O6:K15:H31 (strain 536 / UPEC): dsdA2 (Q0T953; by sequence model); dsdA1 (Q0TF95; by sequence model)
- Escherichia coli O8 (strain IAI1): dsdA (B7M6N5; by sequence model)
- Escherichia coli O81 (strain ED1a): dsdA (B7MY25; by sequence model)
- Escherichia coli O9:H4 (strain HS): dsdA (A8A2M0; by sequence model)
- Escherichia fergusonii (strain ATCC 35469 / DSM 13698 / CCUG 18766 / IAM 14443 / JCM 21226 / LMG 7866 / NBRC 102419 / NCTC 12128 / CDC 0568-73): dsdA (B7LK20; by sequence model)
- Fusobacterium nucleatum subsp. nucleatum (strain ATCC 25586 / DSM 15643 / BCRC 10681 / CIP 101130 / JCM 8532 / KCTC 2640 / LMG 13131 / VPI 4355): dsdA (Q8RFX6; by sequence model)
- Geobacillus kaustophilus (strain HTA426): dsdA (Q75TC9; by sequence model)
- Geobacillus stearothermophilus (Bacillus stearothermophilus): dsdA (Q75TH5; by sequence model)
- Hahella chejuensis (strain KCTC 2396): dsdA (Q2SHX7; by sequence model)
- Halalkalibacterium halodurans (strain ATCC BAA-125 / DSM 18197 / FERM 7344 / JCM 9153 / C-125) (Bacillus halodurans): dsdA (Q9KC12; by sequence model)
- Histophilus somni (strain 129Pt) (Haemophilus somnus): dsdA (Q0I5V1; by sequence model)
- Histophilus somni (strain 2336) (Haemophilus somnus): dsdA (B0UWV3; by sequence model)
- Homo sapiens (Human): SRR (Q9GZT4; by similarity)
- Lactiplantibacillus plantarum (strain ATCC BAA-793 / NCIMB 8826 / WCFS1) (Lactobacillus plantarum): dsdA (Q88TY1; by sequence model)
- Limosilactobacillus fermentum (strain NBRC 3956 / LMG 18251) (Lactobacillus fermentum): dsdA (B2GBP8; by sequence model)
- Oenococcus oeni (strain ATCC BAA-331 / PSU-1): dsdA (Q04G28; by sequence model)
- Oryza sativa subsp. indica (Rice): OsI_16936 (A2XWA9; by similarity)
- Paracidovorax citrulli (strain AAC00-1) (Acidovorax citrulli): dsdA (A1TPW5; by sequence model)
- Pediococcus pentosaceus (strain ATCC 25745 / CCUG 21536 / LMG 10740 / 183-1w): dsdA (Q03DF6; by sequence model)
- Photobacterium profundum (strain SS9): dsdA (Q6LHF5; by sequence model)
- Photorhabdus laumondii subsp. laumondii (strain DSM 15139 / CIP 105565 / TT01) (Photorhabdus luminescens subsp. laumondii): dsdA (Q7N5H9; by sequence model)
- Polaromonas naphthalenivorans (strain CJ2): dsdA (A1VWK8; by sequence model)
- Pseudomonas aeruginosa (strain ATCC 15692 / DSM 22644 / CIP 104116 / JCM 14847 / LMG 12228 / 1C / PRS 101 / PAO1): dsdA (Q9HYN9; by sequence model)
- Pseudomonas aeruginosa (strain LESB58): dsdA (B7V2Y0; by sequence model)
- Pseudomonas aeruginosa (strain UCBPP-PA14): dsdA (Q02QJ1; by sequence model)
- Pseudomonas paraeruginosa (strain DSM 24068 / PA7) (Pseudomonas aeruginosa (strain PA7)): dsdA (A6V271; by sequence model)
- Pseudomonas putida (strain ATCC 700007 / DSM 6899 / JCM 31910 / BCRC 17059 / LMG 24140 / F1): dsdA (A5W4Y8; by sequence model)
- Pseudomonas putida (strain GB-1): dsdA (B0KGK3; by sequence model)
- Rattus norvegicus (Rat): Srr (Q76EQ0; by similarity)
- Rhizobium etli (strain CIAT 652): dsdA (B3PYT5; by sequence model)
- Rhizobium leguminosarum bv. trifolii (strain WSM2304): dsdA (B5ZNC1; by sequence model)
- Salmonella agona (strain SL483): dsdA (B5EY75; by sequence model)
- Salmonella arizonae (strain ATCC BAA-731 / CDC346-86 / RSK2980): dsdA (A9MKH2; by sequence model)
- Salmonella choleraesuis (strain SC-B67): dsdA (Q57I32; by sequence model)
- Salmonella dublin (strain CT_02021853): dsdA (B5FMC1; by sequence model)
- Salmonella enteritidis PT4 (strain P125109): dsdA (B5QU31; by sequence model)
- Salmonella gallinarum (strain 287/91 / NCTC 13346): dsdA (B5RG23; by sequence model)
- Salmonella heidelberg (strain SL476): dsdA (B4TA53; by sequence model)
- Salmonella newport (strain SL254): dsdA (B4SY68; by sequence model)
- Salmonella paratyphi A (strain AKU_12601): dsdA (B5BII6; by sequence model)
- Salmonella paratyphi A (strain ATCC 9150 / SARB42): dsdA (Q5PKR3; by sequence model)
- Salmonella paratyphi B (strain ATCC BAA-1250 / SPB7): dsdA (A9MWI4; by sequence model)
- Salmonella paratyphi C (strain RKS4594): dsdA (C0Q241; by sequence model)
- Salmonella schwarzengrund (strain CVM19633): dsdA (B4TMW9; by sequence model)
- Salmonella typhi: dsdA (Q8Z2L4; by sequence model)
- Salmonella typhimurium (strain LT2 / SGSC1412 / ATCC 700720): dsdA (Q8ZL08; by sequence model)
- Serratia proteamaculans (strain 568): dsdA (A8GES6; by sequence model)
- Shigella boydii serotype 4 (strain Sb227): dsdA (Q31YA5; by sequence model)
- Shigella dysenteriae serotype 1 (strain Sd197): dsdA (Q32DH8; by sequence model)
- Shigella flexneri: dsdA (Q83MK8; by sequence model)
- Shigella flexneri serotype 5b (strain 8401): dsdA (Q0T2D1; by sequence model)
- Shigella sonnei (strain Ss046): dsdA (Q3YZG4; by sequence model)
- Shouchella clausii (strain KSM-K16) (Alkalihalobacillus clausii): dsdA (Q5WGL6; by sequence model)
- Sinorhizobium medicae (strain WSM419) (Ensifer medicae): dsdA (A6UB95; by sequence model)
- Staphylococcus saprophyticus subsp. saprophyticus (strain ATCC 15305 / DSM 20229 / NCIMB 8711 / NCTC 7292 / S-41): dsdA (Q4A041; by sequence model)
- Vibrio campbellii (strain ATCC BAA-1116): dsdA (A7MYG2; by sequence model)
- Vibrio cholerae serotype O1 (strain ATCC 39315 / El Tor Inaba N16961): dsdA (Q9KL72; by sequence model)
- Vibrio cholerae serotype O1 (strain ATCC 39541 / Classical Ogawa 395 / O395): dsdA (A5F0M6; by sequence model)
- Vibrio cholerae serotype O1 (strain M66-2): dsdA (C3LWD9; by sequence model)
- Vibrio parahaemolyticus serotype O3:K6 (strain RIMD 2210633): dsdA (Q87QA2; by sequence model)
- Yersinia enterocolitica serotype O:8 / biotype 1B (strain NCTC 13174 / 8081): dsdA (A1JJW5; by sequence model)

Literature: PMID:5327100, PMID:12999751

Enzyme classification: EC 4.3.1.18, D-serine ammonia-lyase
Gene Ontology function: GO:0008721 D-serine ammonia-lyase activity
Cross-references: EcoCyc DSERDEAM-RXN; MetaCyc DSERDEAM-RXN; Reactome R-HSA-9014741.5; KEGG R00221
Comment: Multi-step reaction: RHEA:43008 + RHEA:40667 + RHEA:40671.
Rhea entry RHEA:13977.
